# peptidoglycan lytic transglycosylase E
KEGG ortholog K08308
Symbol: mltE, emtA
EC: 4.2.2.29

Genes in model organisms:
* Escherichia coli K-12 MG1655: emtA
